Ligand: firategrast
Type: synthetic organic

Targets:
1. integrin α4β1 [ITGA4|ITGB1] (inhibitor, inhibition; human; PMID 23419064)
2. integrin α4β7 [ITGA4|ITGB7] (inhibitor, inhibition; human; PMID 23419064)
3. integrin, alpha 4 subunit (antigen CD49D, alpha 4 subunit of VLA-4 receptor) [ITGA4] (inhibitor, inhibition; human; PMID 23419064)